# 5'-Dehydroadenosine + Oxygen + H2O <=> 9-Riburonosyladenine + Hydrogen peroxide
KEGG reaction R05697

Equation
5'-Dehydroadenosine + Oxygen + H2O <=> 9-Riburonosyladenine + Hydrogen peroxide

Compounds
- H2O (C00001, H2O)
- Oxygen (C00007, O2)
- Hydrogen peroxide (C00027, H2O2)
- 5'-Dehydroadenosine (C11500, C10H11N5O4)
- 9-Riburonosyladenine (C11501, C10H11N5O5)

Substrate-product pairs
- 5'-Dehydroadenosine / 9-Riburonosyladenine (RC01453)
- Oxygen / Hydrogen peroxide (RC02755)

Enzymes
- nucleoside oxidase (H2O2-forming) (EC 1.1.3.39)

Comment
- following after R05696

Cross-references
- RHEA: 22543
